Organism: Homo sapiens
Category: Metabolite Pathway / Drug Action

Summary
Azatadine is a first-generation piperidine H1-antihistamine. H1-antihistamines interfere with the agonist action of histamine at the H1 receptor and are administered to attenuate inflammatory process in order to treat conditions such as allergic rhinitis, allergic conjunctivitis, and urticaria. Reducing the activity of the NF-κB immune response transcription factor through the phospholipase C and the phosphatidylinositol (PIP2) signalling pathways also decreases antigen presentation and the expression of pro-inflammatory cytokines, cell adhesion molecules, and chemotactic factors. Furthermore, lowering calcium ion concentration leads to increased mast cell stability which reduces further histamine release. First-generation antihistamines readily cross the blood-brain barrier and cause sedation and other adverse central nervous system (CNS) effects (e.g. nervousness and insomnia). Second-generation antihistamines are more selective for H1-receptors of the peripheral nervous system (PNS) and do not cross the blood-brain barrier. Consequently, these newer drugs elicit fewer adverse drug reactions.

Reactions
1. Transport: Calcium [Endoplasmic Reticulum] => Calcium [Cytoplasm]; transporter: Inositol 1,4,5-trisphosphate receptor type 1 (ITPR1)
2. Histamine H1 receptor (Homo sapiens)_Gαq (Homo sapiens)_Guanosine diphosphate_Gβγ (Homo sapiens) (HRH1, GNAQ, GNB1, GNG2) => Histamine_Histamine H1 receptor (Homo sapiens) (HRH1) + Guanosine triphosphate_Gαq (Homo sapiens) (GNAQ) + Gβγ (GNB1, GNG2); in Cell Membrane
3. Water + phosphatidylinositol 4,5-bisphosphate => 1,2-diacyl-sn-glycerol + Inositol 1,4,5-trisphosphate; catalysed by 1-phosphatidylinositol 4,5-bisphosphate phosphodiesterase beta-1 (PLCB1); in Cell Membrane

Regulation
[Guanosine triphosphate:Gαq] activates (+) Phospholipase C, beta 1
Histamine activates (+) [Histamine H1 receptor:Gαq:Guanosine diphosphate:Gβγ]
1,2-Diacyl-sn-glycerol activates (+) protein kinase C beta
Inositol 1,4,5-trisphosphate activates (+) Inositol 1,4,5-trisphosphate receptor type 1 (ITPR1)
protein kinase C beta activates (+) Nuclear factor NF-kappa-B p105 subunit (NFKB1)
Calcium activates (+) protein kinase C beta
Azatadine inhibits (-) [Histamine:Histamine H1 receptor]

Linked pathways
Mast Cells Release Histamine via Histamine

Proteins
Gβ (GNB1, P62873); Protein kinase C beta type (PRKCB, P05771); Inositol 1,4,5-trisphosphate receptor type 1 (ITPR1, Q14643); Guanine nucleotide-binding protein G(q) subunit alpha (GNAQ, P50148); 1-phosphatidylinositol 4,5-bisphosphate phosphodiesterase beta-1 (PLCB1, Q9NQ66); Gγ (GNG2, P59768); Nuclear factor NF-kappa-B p105 subunit (NFKB1, P19838); Histamine H1 receptor (HRH1, P35367)

Metabolites
1,2-diacyl-sn-glycerol; Azatadine; Calcium; Guanosine diphosphate; Guanosine triphosphate; Histamine; Inositol 1,4,5-trisphosphate; Water; phosphatidylinositol 4,5-bisphosphate

References
PMID 22035879, PMID 7913608, PMID 2174351, PMID 11118617, PMID 10760467, PMID 9628581, PMID 27108799, PMID 3095147, PMID 16710414, PMID 10833460, PMID 17974005

Pathway: Azatadine H1-Antihistamine Action (SMP0059865, PW060809)